RPTOR
Organism: Homo sapiens
Identifier: Q8N122
Protein name: Regulatory-associated protein of mTOR

Regulation collected from pathway and interaction resources:
- MTOR (Serine/threonine-protein kinase mTOR) activates RPTOR [BioGRID, HINT, HPRD, InnateDB, IntAct, KEGG, Lit-BM-17, PhosphoPoint, PhosphoSite, REACH, RLIMS-P, SIGNOR, SPIKE, Sparser, Wang, iPTMnet, phosphoELM; PMID 16847060, 26348909, 35561222, 12150925, 12150926, 12408816, 12718876, 15066126, 15268862, 15467718, 15718470, 15809305, 16354680, 16603397, 16919458, 16962653, 17043309, 17277771, 17461779, 17565979, 17599906, 17604271, 18030348, 18570873, 18614546, 18676370, 18955708, 19114562, 19145465, 19446321, 19619545, 19875983, 21045808, 21614075, 22356909, 22424946, 23263282, 23953116, 24036451, 24375676, 25446900, 26678875, 27043084, 27909983, 29236692, 31601764, 34519268, 34519269, 35271311, 36533617, 36697823, 1683716516603397, 17386266, 18519641, 12665511, 12719976, 12747827, 15459249, 16183647, 16631613, 16798736, 16837165, 18505677, 18722121, 20169205, 20381137, 20427287, 21071439, 21177249, 21321085, 22258093, 22493283, 22544753, 23297343, 23872070, 23911927, 24337580, 24403073, 24516643, 25007995, 25332233, 19346248, 19864431, 21179025, 21460630, 21981278, 23272152, 24972320, 25361081, 26159692, 34136478]
- AKT1 (RAC-alpha serine/threonine-protein kinase) inhibits (majority of sources) or activates RPTOR [ACSN, Wang; PMID 10722653, 10949026, 11274345, 11715018, 11756412, 11923280, 12408816, 15169778, 15808505, 16697215, 17052453, 17277771, 17461779, 17517883, 17680028, 18000759, 18372248, 18570873, 18636226, 19143635, 19151919, 19568798, 19720745, 20138985, 20214616, 20398329, 20832730, 21157483, 9812896]
- ULK2 (Serine/threonine-protein kinase ULK2) acts on RPTOR [PhosphoSite; PMID 18439900, 20169205, 20227367, 20354225, 21460630, 21460634, 21900751, 23142078, 23928304, 24247720, 25728766, 26212320, 26348909, 26391395, 26655341, 26734992, 27557496, 27903966, 28778925, 34247189, 34604061, 34820368]
- EIF4EBP1 (Eukaryotic translation initiation factor 4E-binding protein 1) inhibits RPTOR [ARN, BioGRID, ELM, HINT, HPRD, InnateDB, IntAct, LMPID, Lit-BM-17, SPIKE; PMID 12150926, 12604610, 12747827, 15066126, 16824195, 17502379, 19272448, 18606717, 12912989, 18337751, 18955708, 22493283, 24403073, 29236692, 33852892, 12665511, 15767663, 16798736, 16837165, 18722121, 21071439]
- RHEB (GTP-binding protein Rheb) activates RPTOR [ACSN, HINT, HPRD, InnateDB, KEGG, Lit-BM-17, REACH, Wang; PMID 12906785, 15854902, 16636147, 17604271, 18466115, 19143635, 19299511, 15878852, 17470430, 16631613, 24337580, 25446900, 24712647, 27127460, 31794280]
- AKT1S1 (Proline-rich AKT1 substrate 1) inhibits RPTOR [BioGRID, HINT, InnateDB, KEGG, SPIKE, Wang; PMID 33230243, 17517883, 17604271, 18030348, 18215133, 19446321, 23953116, 31601764, 35271311, 17386266, 17510057]
- RRAGC (Ras-related GTP-binding protein C) activates (majority of sources) or inhibits RPTOR [HINT, InnateDB, IntAct, Lit-BM-17, SIGNOR, Wang; PMID 18497260, 21816923, 25561175, 25567906, 31601708, 31601764, 36697823, 25446900, 21981924, 24337580, 20006481]
- RPS6KA1 (Ribosomal protein S6 kinase alpha-1) activates RPTOR [HPRD, PhosphoSite, SIGNOR, SPIKE, Sparser, Wang, dbPTM, iPTMnet, phosphoELM; PMID 18722121, 21325048, 25361081, 21981278, 18220336, 18439900, 18669648, 19369195, 19413330]
- RRAGA (Ras-related GTP-binding protein A) inhibits RPTOR [HINT, InnateDB, Wang; PMID 18497260, 21816923, 24337580, 25561175, 31601708, 31601764, 33961781, 36697823]
- PRKAB1 (5'-AMP-activated protein kinase subunit beta-1) inhibits RPTOR [ACSN, KEGG, SIGNOR, dbPTM; PMID 18439900, 21460634, 18220336, 18669648, 18722121, 19369195, 19413330]
- MLST8 (Target of rapamycin complex subunit LST8) acts on RPTOR [ARN, HINT, HPRD, InnateDB, SPIKE, Wang; PMID 12408816, 12718876, 16919458, 18030348, 20562859, 26678875]
- PRKAA2 (5'-AMP-activated protein kinase catalytic subunit alpha-2) inhibits RPTOR [ACSN, KEGG, SIGNOR, dbPTM; PMID 18439900, 18220336, 18669648, 18722121, 19369195, 19413330]
- MAPK1 (Mitogen-activated protein kinase 1) activates RPTOR [ACSN, BioGRID, HINT, HPRD, PhosphoSite, SIGNOR, SPIKE, iPTMnet, phosphoELM; PMID 19339977, 21325048, 21071439, 19864431, 22493283]
- ULK1 (Serine/threonine-protein kinase ULK1) inhibits RPTOR [HINT, PhosphoSite, REACH, RLIMS-P, SIGNOR, iPTMnet; PMID 21460630, 25686248, 26588989, 25761126]
- AKT2 (RAC-beta serine/threonine-protein kinase) activates RPTOR [ACSN, Wang; PMID 17277771, 17517883, 18372248]
- CDK1 (Cyclin-dependent kinase 1) acts on RPTOR [PhosphoSite, REACH, SIGNOR, Sparser, iPTMnet, phosphoELM; PMID 20169205, 20849387, 32854217]
- CILK1 (Serine/threonine-protein kinase ICK) activates RPTOR [PhosphoSite, REACH, SIGNOR, Sparser, iPTMnet; PMID 22356909, 25243405, 31277692]
- LATS1 (Serine/threonine-protein kinase LATS1) acts on RPTOR [PhosphoSite, REACH, Sparser; PMID 32015438, 32664346, 34389720]
- RRAGB (Ras-related GTP-binding protein B) inhibits RPTOR [HINT, InnateDB, Wang; PMID 18497260, 24337580, 33961781]
- RRAGD (Ras-related GTP-binding protein D) activates (majority of sources) or inhibits RPTOR [HINT, InnateDB, SIGNOR, Wang; PMID 18497260, 22424946, 20006481]
- DAPK2 (Death-associated protein kinase 2) inhibits RPTOR [PhosphoSite, REACH, RLIMS-P, SIGNOR, Sparser, iPTMnet; PMID 25361081, 33742137]
- LATS2 (Serine/threonine-protein kinase LATS2) acts on RPTOR [PhosphoSite, REACH, Sparser; PMID 32015438, 32664346]
- MAPK3 (Mitogen-activated protein kinase 3) activates RPTOR [ACSN, HPRD, PhosphoSite, SIGNOR, iPTMnet, phosphoELM; PMID 19339977, 21071439]
- MAPK8 (Mitogen-activated protein kinase 8) acts on RPTOR [PhosphoSite, REACH, iPTMnet; PMID 24813396, 27043084]
- NLK (Serine/threonine-protein kinase NLK) inhibits RPTOR [PhosphoSite, REACH, RLIMS-P, SIGNOR, Sparser, iPTMnet; PMID 26588989, 32854217]
- PRKAA1 (5'-AMP-activated protein kinase catalytic subunit alpha-1) inhibits RPTOR [ACSN, KEGG, PhosphoSite, SIGNOR, iPTMnet, phosphoELM; PMID 18439900, 21460634]
- MAPK11 (Mitogen-activated protein kinase 11) acts on RPTOR [HPRD, PhosphoSite, SIGNOR, iPTMnet, phosphoELM; PMID 21757713]
- PIK3C3 (Phosphatidylinositol 3-kinase catalytic subunit type 3) acts on RPTOR [ARN; PMID 12150926]
- PLK1 (Serine/threonine-protein kinase PLK1) activates RPTOR [SIGNOR; PMID 28102733]
- PRKAA1+PRKAA2+PRKAB1+PRKAB2+PRKAG1+PRKAG2+PRKAG3 complex inhibits RPTOR [SIGNOR, SPIKE; PMID 18439900]
- PRKACA (cAMP-dependent protein kinase catalytic subunit alpha) acts on RPTOR [PhosphoSite; PMID 32312749]
- PRKAG2 (5'-AMP-activated protein kinase subunit gamma-2) acts on RPTOR [ACSN, SIGNOR; PMID 18439900]
- RPS6KA3 (Ribosomal protein S6 kinase alpha-3) activates RPTOR [HPRD, PhosphoSite, SPIKE, iPTMnet, phosphoELM; PMID 18722121]
- RPS6KB2 (Ribosomal protein S6 kinase beta-2) acts on RPTOR [ARN; PMID 12604610]
- YWHAQ (14-3-3 protein theta) inhibits RPTOR [ARN; PMID 21072212]
- Signalling regulators without a cited paper, each acts on RPTOR: GSK3B [PhosphoSite, iPTMnet]; RPS6KA2, RPS6KA4, RPS6KA5, RPS6KA6, RSKR [HPRD, PhosphoSite, phosphoELM]; TBK1 [PhosphoSite]
- FOXP3 (Forkhead box protein P3) regulates transcription of RPTOR [HTRIdb; PMID 20554955]
- POU2F1 (POU domain, class 2, transcription factor 1) induces transcription of RPTOR [DoRothEA-A, ExTRI, HTRI, HTRIdb, NTNU.Curated, TRRUST, DoRothEA confidence A; PMID 21060808]
- RARA (Retinoic acid receptor alpha) induces transcription of RPTOR [DoRothEA-A, ExTRI, HTRI, HTRIdb, TRRUST, DoRothEA confidence A; PMID 21060808]
- hsa-miR-100 targets the mRNA of RPTOR [miRecords; PMID 20484036]
- hsa-miR-99a targets the mRNA of RPTOR [miRecords; PMID 20484036]
- Small molecules without a cited paper, each acts on RPTOR: 5284616, 6442177, 6918289 [CancerDrugsDB]
- Phosphorylation at Ser8 by MAPK1 [PhosphoSite, SIGNOR; PMID 21071439]; MAPK3 [PhosphoSite, SIGNOR; PMID 21071439]
- Phosphorylation at Ser606 by LATS1 [PhosphoSite, REACH, Sparser; PMID 32015438, 32664346, 34389720]; LATS2 [PhosphoSite, REACH, Sparser; PMID 32015438, 32664346]
- Phosphorylation at Ser696 by CDK1 [PhosphoSite, REACH, SIGNOR, Sparser, phosphoELM; PMID 20169205, 20849387, 32854217]; MAPK1 [PhosphoSite, SIGNOR, phosphoELM; PMID 21071439]; MAPK3 [PhosphoSite, SIGNOR, phosphoELM; PMID 21071439]; MAPK8 [PhosphoSite]
- Phosphorylation at Thr706 by CDK1 [PhosphoSite, REACH, SIGNOR, phosphoELM; PMID 20169205, 20849387, 32854217]; MAPK8 [PhosphoSite]
- Phosphorylation at Ser719 by RPS6KA1 [HPRD, PhosphoSite, SIGNOR, Sparser, dbPTM, phosphoELM; PMID 18722121, 21981278, 18220336, 18669648]; RPS6KA5 [HPRD, PhosphoSite, phosphoELM]; RPS6KA4 [HPRD, PhosphoSite, phosphoELM]; RPS6KA3 [HPRD, PhosphoSite, phosphoELM]; RPS6KA2 [HPRD, PhosphoSite, phosphoELM]; RPS6KA6 [HPRD, PhosphoSite, phosphoELM]; RSKR [HPRD, PhosphoSite, phosphoELM]
- Phosphorylation at Ser721 by RPS6KA1 [PhosphoSite, SIGNOR, Sparser, dbPTM; PMID 18722121, 21981278, 19369195]; DAPK2 [PhosphoSite, REACH, RLIMS-P, SIGNOR, Sparser; PMID 25361081, 33742137]
- Phosphorylation at Ser722 by RPS6KA1 [HPRD, PhosphoSite, SIGNOR, Sparser, dbPTM, phosphoELM; PMID 18439900, 18722121, 21981278, 18220336, 18669648, 19369195, 19413330]; PRKAB1 [HPRD, PhosphoSite, SIGNOR, Sparser, dbPTM, phosphoELM; PMID 18439900, 18722121, 21981278, 18220336, 18669648, 19369195, 19413330]; PRKAA2 [HPRD, PhosphoSite, SIGNOR, Sparser, dbPTM, phosphoELM; PMID 18439900, 18722121, 21981278, 18220336, 18669648, 19369195, 19413330]; PRKAA1 [PhosphoSite, SIGNOR; PMID 18439900]; PRKAG2 [PhosphoSite, SIGNOR; PMID 18439900]; PRKAG1 [PhosphoSite, SIGNOR; PMID 18439900]; PRKAG3 [PhosphoSite, SIGNOR; PMID 18439900]; PRKAB2 [PhosphoSite, SIGNOR; PMID 18439900]; GSK3B [PhosphoSite]; RPS6KA5 [HPRD, PhosphoSite, phosphoELM]; RPS6KA4 [HPRD, PhosphoSite, phosphoELM]; RPS6KA3 [HPRD, PhosphoSite, phosphoELM]; RPS6KA2 [HPRD, PhosphoSite, phosphoELM]; RPS6KA6 [HPRD, PhosphoSite, phosphoELM]; RSKR [HPRD, PhosphoSite, phosphoELM]
- Phosphorylation at Ser771 by MAPK11 [PhosphoSite, SIGNOR; PMID 21757713]
- Phosphorylation at Ser791 by PRKACA [PhosphoSite]
- Phosphorylation at Ser792 by ULK1 [PhosphoSite, REACH, RLIMS-P, SIGNOR; PMID 21460630, 25761126]; PRKAB1 [SIGNOR, dbPTM; PMID 18439900]; PRKAA2 [SIGNOR, dbPTM; PMID 18439900]; PRKAA1 [PhosphoSite, SIGNOR, phosphoELM; PMID 18439900]; PRKAG2 [SIGNOR; PMID 18439900]; GSK3B [PhosphoSite]; ULK2 [PhosphoSite]
- Phosphorylation at Ser855 by MTOR [SIGNOR; PMID 19864431]; ULK1 [PhosphoSite]; ULK2 [PhosphoSite]
- Phosphorylation at Ser859 by MTOR [HPRD, PhosphoSite, REACH, RLIMS-P, SIGNOR, Sparser, phosphoELM; PMID 19346248, 19864431, 21981278, 25361081]; ULK1 [PhosphoSite, REACH; PMID 21460630]; GSK3B [PhosphoSite]; ULK2 [PhosphoSite]
- Phosphorylation at Ser863 by MTOR [HPRD, PhosphoSite, REACH, RLIMS-P, SIGNOR, Sparser, phosphoELM; PMID 19864431, 21179025, 21460630, 21981278, 23272152, 24972320, 25361081, 26159692, 26348909, 27043084, 34136478]; NLK [PhosphoSite, REACH, RLIMS-P, SIGNOR, Sparser; PMID 26588989, 32854217]; MAPK8 [PhosphoSite, REACH; PMID 24813396, 27043084]; MAPK11 [HPRD, PhosphoSite, SIGNOR, phosphoELM; PMID 21757713]; MAPK1 [HPRD, PhosphoSite, SIGNOR, phosphoELM; PMID 21071439]; MAPK3 [HPRD, PhosphoSite, SIGNOR, phosphoELM; PMID 21071439]; ULK1 [PhosphoSite]; GSK3B [PhosphoSite]
- Phosphorylation at Ser877 by ULK1 [PhosphoSite]; TBK1 [PhosphoSite]; GSK3B [PhosphoSite]
- Phosphorylation at Thr908 by CILK1 [PhosphoSite, REACH, SIGNOR, Sparser; PMID 22356909, 25243405, 31277692]
- Binding partners, no direction known: LAMTOR2 [HINT, Lit-BM-17; PMID 36697823, 20381137, 22980980]; LAMTOR4 [HINT, Lit-BM-17; PMID 25561175, 33961781, 22980980]; LAMTOR5 [HINT, Lit-BM-17; PMID 25561175, 33961781, 22980980]; PLD2 [HPRD, InnateDB; PMID 16837165]; PREX1 [HINT, InnateDB; PMID 17565979, 21339740]; YWHAG [HINT, InnateDB; PMID 18439900, 36931259]; YWHAZ [HINT, InnateDB; PMID 18439900, 35271311]

Intercellular roles and location: intracellular, transmembrane, transmembrane predicted
SIGNOR pathways: MTOR Signaling; Mitochondrial dynamics in T cell exhaustion
NetPath pathways: Ghrelin